Reaction: Apo-GcvH (MNXM491550) + Lipoyl-ACP (MNXM732087) = ACP (MNXM740696) + a [glycine-cleavage complex H protein] N6-[(R)-lipoyl]-L-lysine (MNXM7712)
Not balanced or not checked.
Compounds:
- Apo-GcvH (MNXM491550; seedM:cpd22380)
- Lipoyl-ACP (MNXM732087; seedM:cpd14956)
- ACP (MNXM740696; seedM:cpd11493)
- a [glycine-cleavage complex H protein] N6-[(R)-lipoyl]-L-lysine (MNXM7712; metacycM:PROTEIN-LIPOYLLYSINE), C14H24N2O2S2*2, charge 0, SMILES [*]N[C@@H](CCCCNC(=O)CCCC[C@H]1CCSS1)C([*])=O

The same reaction in each source database:
- ModelSEED: Lipoyl-ACP + Apo-GcvH = ACP + PROTEIN-LIPOYLLYSINE

Names: RXN0-1138.c

Source identifiers: ModelSEED rxn25980
MetaNetX MNXR177620
